lipopolysaccharide, Escherichia coli O111 B4
Sus scrofa, Comparative Toxicogenomics Database, MeSH C440499

Lipopolysaccharide, Escherichia coli O111 B4 results in increased expression of mRNA:
- IL10, IL1B, IL6, NOS2, TNF (PMID 19027837)

Lipopolysaccharide, Escherichia coli O111 B4 results in increased expression of protein:
- IL6, TNF (PMID 19027837)
- NOS2, PECAM1 (PMID 21375526)

Interactions in context:
- deoxynivalenol promotes the reaction [lipopolysaccharide, Escherichia coli O111 B4 results in increased expression of IL10 mRNA] (PMID 19027837)
- deoxynivalenol promotes the reaction [lipopolysaccharide, Escherichia coli O111 B4 results in increased expression of IL1B mRNA] (PMID 19027837)
- deoxynivalenol affects the reaction [lipopolysaccharide, Escherichia coli O111 B4 results in increased expression of IL6 mRNA] (PMID 19607891)
- deoxynivalenol affects the reaction [lipopolysaccharide, Escherichia coli O111 B4 results in increased expression of IL6 protein] (PMID 19027837, 19607891)
- Quercetin inhibits the reaction [lipopolysaccharide, Escherichia coli O111 B4 results in increased expression of NOS2 protein] (PMID 21375526)
- Quercetin inhibits the reaction [lipopolysaccharide, Escherichia coli O111 B4 results in increased expression of PECAM1 protein] (PMID 21375526)
- deoxynivalenol promotes the reaction [lipopolysaccharide, Escherichia coli O111 B4 results in increased expression of TNF mRNA] (PMID 19607891)
- deoxynivalenol promotes the reaction [lipopolysaccharide, Escherichia coli O111 B4 results in increased expression of TNF protein] (PMID 19027837)
- lipopolysaccharide, Escherichia coli O111 B4 promotes the reaction [deoxynivalenol results in increased expression of TNF mRNA] (PMID 19027837)

Effects on cell and tissue processes:
- lipopolysaccharide, Escherichia coli O111 B4 results in decreased lactate transport, in Liver (PMID 12744483)
- [lipopolysaccharide, Escherichia coli O111 B4 results in decreased lactate transport] which results in decreased uptake of Lactic Acid, in Liver (PMID 12744483)
- [lipopolysaccharide, Escherichia coli O111 B4 results in decreased lactate transport] which results in increased abundance of Lactic Acid, in Portal Vein (PMID 12744483)
- N-(oxo-5,6-dihydrophenanthridin-2-yl)-N,N-dimethylacetamide hydrochloride inhibits the reaction [lipopolysaccharide, Escherichia coli O111 B4 results in decreased lactate transport], in Liver (PMID 12744483)
- N-(oxo-5,6-dihydrophenanthridin-2-yl)-N,N-dimethylacetamide hydrochloride inhibits the reaction [[lipopolysaccharide, Escherichia coli O111 B4 results in decreased lactate transport] which results in increased abundance of Lactic Acid], in Portal Vein (PMID 12744483)
- lipopolysaccharide, Escherichia coli O111 B4 results in increased negative regulation of vasoconstriction, in Blood Vessels (PMID 12744483)
- lipopolysaccharide, Escherichia coli O111 B4 results in decreased oxygen transport, in Intestines (PMID 12744483)
- [lipopolysaccharide, Escherichia coli O111 B4 results in decreased oxygen transport] which results in decreased uptake of Oxygen, in Intestines (PMID 12744483)
- lipopolysaccharide, Escherichia coli O111 B4 results in increased oxygen transport, in Blood Vessels (PMID 12744483)
- lipopolysaccharide, Escherichia coli O111 B4 results in increased oxygen transport, in Liver (PMID 12744483)
- lipopolysaccharide, Escherichia coli O111 B4 results in increased pH reduction, in Arteries, Blood (PMID 12744483)
- lipopolysaccharide, Escherichia coli O111 B4 results in increased pH reduction, in Hepatic Veins, Blood (PMID 12744483)
- lipopolysaccharide, Escherichia coli O111 B4 results in increased pH reduction, in Portal Vein, Blood (PMID 12744483)
- lipopolysaccharide, Escherichia coli O111 B4 results in increased positive regulation of blood circulation, in Cardiovascular System (PMID 12744483)
- lipopolysaccharide, Escherichia coli O111 B4 results in increased positive regulation of blood circulation, in Thorax, Blood Vessels (PMID 12744483)
- lipopolysaccharide, Escherichia coli O111 B4 results in increased positive regulation of blood circulation, in Portal Vein (PMID 12744483)
- lipopolysaccharide, Escherichia coli O111 B4 results in increased positive regulation of blood circulation, in Liver (PMID 12744483)
- N-(oxo-5,6-dihydrophenanthridin-2-yl)-N,N-dimethylacetamide hydrochloride promotes the reaction [lipopolysaccharide, Escherichia coli O111 B4 results in increased positive regulation of blood circulation], in Cardiovascular System (PMID 12744483)
- lipopolysaccharide, Escherichia coli O111 B4 results in increased positive regulation of blood pressure, in Venae Cavae (PMID 12744483)
- lipopolysaccharide, Escherichia coli O111 B4 results in increased positive regulation of heart contraction, in Heart Ventricles (PMID 12744483)
- N-(oxo-5,6-dihydrophenanthridin-2-yl)-N,N-dimethylacetamide hydrochloride promotes the reaction [lipopolysaccharide, Escherichia coli O111 B4 results in increased positive regulation of heart contraction], in Heart Ventricles (PMID 12744483)
- lipopolysaccharide, Escherichia coli O111 B4 results in increased positive regulation of heart rate, in Heart (PMID 12744483)
- lipopolysaccharide, Escherichia coli O111 B4 results in increased positive regulation of lung blood pressure, in Pulmonary Artery (PMID 12744483)
- lipopolysaccharide, Escherichia coli O111 B4 results in increased positive regulation of lung blood pressure, in Heart Atria (PMID 12744483)
- 3-(4-methylphenylsulfonyl)-2-propenenitrile inhibits the reaction [lipopolysaccharide, Escherichia coli O111 B4 results in increased positive regulation of nitric oxide biosynthetic process], in Coronary Vessels (PMID 21375526)
- 3-(4-methylphenylsulfonyl)-2-propenenitrile inhibits the reaction [[lipopolysaccharide, Escherichia coli O111 B4 results in increased positive regulation of nitric oxide biosynthetic process] which results in increased abundance of Nitrites], in Coronary Vessels (PMID 21375526)
- Dexamethasone inhibits the reaction [lipopolysaccharide, Escherichia coli O111 B4 results in increased positive regulation of nitric oxide biosynthetic process], in Coronary Vessels (PMID 21375526)
- Dexamethasone inhibits the reaction [[lipopolysaccharide, Escherichia coli O111 B4 results in increased positive regulation of nitric oxide biosynthetic process] which results in increased abundance of Nitrites], in Coronary Vessels (PMID 21375526)
- lipopolysaccharide, Escherichia coli O111 B4 results in increased positive regulation of nitric oxide biosynthetic process, in Coronary Vessels (PMID 21375526)
- [lipopolysaccharide, Escherichia coli O111 B4 results in increased positive regulation of nitric oxide biosynthetic process] which results in increased abundance of Nitrites, in Coronary Vessels (PMID 21375526)
- myricetin inhibits the reaction [Quercetin inhibits the reaction [lipopolysaccharide, Escherichia coli O111 B4 results in increased positive regulation of nitric oxide biosynthetic process]], in Coronary Vessels (PMID 21375526)
- myricetin inhibits the reaction [Quercetin inhibits the reaction [[lipopolysaccharide, Escherichia coli O111 B4 results in increased positive regulation of nitric oxide biosynthetic process] which results in increased abundance of Nitrites]], in Coronary Vessels (PMID 21375526)
- N-((3-(aminomethyl)phenyl)methyl)ethanimidamide inhibits the reaction [lipopolysaccharide, Escherichia coli O111 B4 results in increased positive regulation of nitric oxide biosynthetic process], in Coronary Vessels (PMID 21375526)
- N-((3-(aminomethyl)phenyl)methyl)ethanimidamide inhibits the reaction [[lipopolysaccharide, Escherichia coli O111 B4 results in increased positive regulation of nitric oxide biosynthetic process] which results in increased abundance of Nitrites], in Coronary Vessels (PMID 21375526)
- quercetin 3-O-glucuronide inhibits the reaction [lipopolysaccharide, Escherichia coli O111 B4 results in increased positive regulation of nitric oxide biosynthetic process], in Coronary Vessels (PMID 21375526)
- quercetin 3-O-glucuronide inhibits the reaction [[lipopolysaccharide, Escherichia coli O111 B4 results in increased positive regulation of nitric oxide biosynthetic process] which results in increased abundance of Nitrites], in Coronary Vessels (PMID 21375526)
- quercetin 3'-sulfate inhibits the reaction [lipopolysaccharide, Escherichia coli O111 B4 results in increased positive regulation of nitric oxide biosynthetic process], in Coronary Vessels (PMID 21375526)
- quercetin 3'-sulfate inhibits the reaction [[lipopolysaccharide, Escherichia coli O111 B4 results in increased positive regulation of nitric oxide biosynthetic process] which results in increased abundance of Nitrites], in Coronary Vessels (PMID 21375526)
- Quercetin inhibits the reaction [lipopolysaccharide, Escherichia coli O111 B4 results in increased positive regulation of nitric oxide biosynthetic process], in Coronary Vessels (PMID 21375526)
- Quercetin inhibits the reaction [[lipopolysaccharide, Escherichia coli O111 B4 results in increased positive regulation of nitric oxide biosynthetic process] which results in increased abundance of Nitrites], in Coronary Vessels (PMID 21375526)
- 3-(4-methylphenylsulfonyl)-2-propenenitrile inhibits the reaction [lipopolysaccharide, Escherichia coli O111 B4 inhibits the reaction [15-Hydroxy-11 alpha,9 alpha-(epoxymethano)prosta-5,13-dienoic Acid results in increased positive regulation of vasoconstriction]], in Coronary Vessels (PMID 21375526)
- 3-(4-methylphenylsulfonyl)-2-propenenitrile inhibits the reaction [lipopolysaccharide, Escherichia coli O111 B4 inhibits the reaction [Potassium Chloride results in increased positive regulation of vasoconstriction]], in Coronary Vessels (PMID 21375526)
- lipopolysaccharide, Escherichia coli O111 B4 inhibits the reaction [15-Hydroxy-11 alpha,9 alpha-(epoxymethano)prosta-5,13-dienoic Acid results in increased positive regulation of vasoconstriction], in Coronary Vessels (PMID 21375526)
- lipopolysaccharide, Escherichia coli O111 B4 inhibits the reaction [Potassium Chloride results in increased positive regulation of vasoconstriction], in Coronary Vessels (PMID 21375526)
- lipopolysaccharide, Escherichia coli O111 B4 inhibits the reaction [TAC1 protein modified form inhibits the reaction [15-Hydroxy-11 alpha,9 alpha-(epoxymethano)prosta-5,13-dienoic Acid results in increased positive regulation of vasoconstriction]], in Coronary Vessels (PMID 21375526)
- N-((3-(aminomethyl)phenyl)methyl)ethanimidamide inhibits the reaction [lipopolysaccharide, Escherichia coli O111 B4 inhibits the reaction [15-Hydroxy-11 alpha,9 alpha-(epoxymethano)prosta-5,13-dienoic Acid results in increased positive regulation of vasoconstriction]], in Coronary Vessels (PMID 21375526)
- N-((3-(aminomethyl)phenyl)methyl)ethanimidamide inhibits the reaction [lipopolysaccharide, Escherichia coli O111 B4 inhibits the reaction [Potassium Chloride results in increased positive regulation of vasoconstriction]], in Coronary Vessels (PMID 21375526)
- quercetin 3-O-glucuronide inhibits the reaction [lipopolysaccharide, Escherichia coli O111 B4 inhibits the reaction [15-Hydroxy-11 alpha,9 alpha-(epoxymethano)prosta-5,13-dienoic Acid results in increased positive regulation of vasoconstriction]], in Coronary Vessels (PMID 21375526)
- quercetin 3-O-glucuronide inhibits the reaction [lipopolysaccharide, Escherichia coli O111 B4 inhibits the reaction [Potassium Chloride results in increased positive regulation of vasoconstriction]], in Coronary Vessels (PMID 21375526)
- quercetin 3-O-glucuronide inhibits the reaction [lipopolysaccharide, Escherichia coli O111 B4 inhibits the reaction [TAC1 protein modified form inhibits the reaction [15-Hydroxy-11 alpha,9 alpha-(epoxymethano)prosta-5,13-dienoic Acid results in increased positive regulation of vasoconstriction]]], in Coronary Vessels (PMID 21375526)
- quercetin 3'-sulfate inhibits the reaction [lipopolysaccharide, Escherichia coli O111 B4 inhibits the reaction [15-Hydroxy-11 alpha,9 alpha-(epoxymethano)prosta-5,13-dienoic Acid results in increased positive regulation of vasoconstriction]], in Coronary Vessels (PMID 21375526)
- quercetin 3'-sulfate inhibits the reaction [lipopolysaccharide, Escherichia coli O111 B4 inhibits the reaction [Potassium Chloride results in increased positive regulation of vasoconstriction]], in Coronary Vessels (PMID 21375526)
- quercetin 3'-sulfate inhibits the reaction [lipopolysaccharide, Escherichia coli O111 B4 inhibits the reaction [TAC1 protein modified form inhibits the reaction [15-Hydroxy-11 alpha,9 alpha-(epoxymethano)prosta-5,13-dienoic Acid results in increased positive regulation of vasoconstriction]]], in Coronary Vessels (PMID 21375526)
- Quercetin inhibits the reaction [lipopolysaccharide, Escherichia coli O111 B4 inhibits the reaction [15-Hydroxy-11 alpha,9 alpha-(epoxymethano)prosta-5,13-dienoic Acid results in increased positive regulation of vasoconstriction]], in Coronary Vessels (PMID 21375526)
- Quercetin inhibits the reaction [lipopolysaccharide, Escherichia coli O111 B4 inhibits the reaction [Potassium Chloride results in increased positive regulation of vasoconstriction]], in Coronary Vessels (PMID 21375526)
- Quercetin inhibits the reaction [lipopolysaccharide, Escherichia coli O111 B4 inhibits the reaction [TAC1 protein modified form inhibits the reaction [15-Hydroxy-11 alpha,9 alpha-(epoxymethano)prosta-5,13-dienoic Acid results in increased positive regulation of vasoconstriction]]], in Coronary Vessels (PMID 21375526)
